Mrpl48 (MGI:MGI:1289321)
GO-CAM causal activity model. Organism: Mus musculus.

Annotated activities:
- Mrpl48 has no recorded molecular function [GO_REF:0000015]
Other statements:
- Mrpl48 (located in mitochondrion) [PMID 18614015]